MNXR112238: 3beta,7alpha-dihydroxy-5-cholestenoate:NAD+ 3-oxidoreductase

Reaction: NADH (MNXM10) + H(+) (MNXM1) + 7alpha-hydroxy-3-oxo-4-cholestenoic acid (MNXM39206) = 3beta,7alpha-Dihydroxy-5-cholestenoate (MNXM6853) + NAD(+) (MNXM8)
Mass and charge balanced.
Compounds:
- NADH (MNXM10; chebi:57945), C21H27N7O14P2, charge -2, SMILES NC(=O)C1=CN([C@@H]2O[C@H](COP(=O)([O-])OP(=O)([O-])OC[C@H]3O[C@@H](N4C=NC5=C4N=CN=C5N)[C@H](O)[C@@H]3O)[C@@H](O)[C@H]2O)C=CC1
- H(+) (MNXM1; mnx:PROTON), H, charge 1, SMILES [H+]
- 7alpha-hydroxy-3-oxo-4-cholestenoic acid (MNXM39206; chebi:83036), C27H42O4, charge 0, SMILES CC(CCC[C@@H](C)[C@H]1CC[C@H]2[C@@H]3[C@H](O)CC4=CC(=O)CC[C@]4(C)[C@H]3CC[C@]12C)C(=O)O
- 3beta,7alpha-Dihydroxy-5-cholestenoate (MNXM6853; chebi:81015), C27H44O4, charge 0, SMILES CC(CCC[C@@H](C)[C@H]1CC[C@H]2[C@@H]3[C@H](O)C=C4C[C@@H](O)CC[C@]4(C)[C@H]3CC[C@]12C)C(=O)O
- NAD(+) (MNXM8; chebi:57540), C21H26N7O14P2, charge -1, SMILES NC(=O)C1=CC=C[N+]([C@@H]2O[C@H](COP(=O)([O-])OP(=O)([O-])OC[C@H]3O[C@@H](N4C=NC5=C4N=CN=C5N)[C@H](O)[C@@H]3O)[C@@H](O)[C@H]2O)=C1
EC numbers: 1.1.1.181 (cholest-5-ene-3beta,7alpha-diol 3beta-dehydrogenase)

The same reaction in each source database:
- KEGG R08728 (3beta,7alpha-dihydroxy-5-cholestenoate:NAD+ 3-oxidoreductase): 3beta,7alpha-Dihydroxy-5-cholestenoate + NAD+ <=> 7alpha-Hydroxy-3-oxo-4-cholestenoate + NADH + H+
- ModelSEED rxn14049 (3beta,7alpha-dihydroxy-5-cholestenoate:NAD+ 3-oxidoreductase; R08728): NAD + 3beta,7alpha-Dihydroxy-5-cholestenoate = NADH + H+ + 7alpha-Hydroxy-3-oxo-4-cholestenoate
